Organism: Homo sapiens
Source: UniProt keyword, keyword

Members (138):
- 113, AEN, AGO2, AGO3, ANG, ANKLE1, ANKZF1, APEX1, APEX2, CNOT6, CNOT6L, CNOT7, CNOT8, CPSF3, DCLRE1B, DCLRE1C, DDX1, DFFB, DICER1, DIS3, DIS3L, DIS3L2, DNA2, DNASE1, DNASE1L1, DNASE1L2, DNASE1L3, DNASE2, DNASE2B, DROSHA, DXO, ELAC1, ELAC2, ENDOD1, ENDOG, ENDOU, ENDOV, ERCC4, ERCC5, ERI1, ERI2, ERI3, ERVK-10, ERVK-11, ERVK-18, ERVK-19, ERVK-25, ERVK-6, ERVK-7, ERVK-8
- EXD2, EXD3, EXO1, EXO5, EXOG, EXOSC10, FAN1, FEN1, G3BP1, GEN1, HARBI1, HELZ2, HERVK, ISG20, ISG20L2, LACTB2, MEIOB, MGME1, MRE11, MRPL44, MUS81, MYG1, N4BP1, NOB1, O00370, PAN2, PARN, PDE12, PGBD5, PIWIL1, PIWIL2, PLD3, PLD4, PLD6, PLSCR1, PMS2, PNLDC1, PNPT1, POLD1, PPP1R8, PRORP, PXDNL, RAD9A, RAG1, RBBP8, REXO1, REXO1L1P, REXO2, REXO4, REXO5
- RNASE1, RNASE2, RNASE3, RNASE4, RNASE6, RNASE7, RNASE8, RNASEH1, RNASEH2A, RNASEK, RNASEL, RNASET2, SETMAR, SLFN11, SLFN13, SLFN14, SLX1B, SMG6, SND1, TATDN1, TATDN2, TATDN3, TDP1, TDP2, TREX1, TREX2, TRIR, TSN, USB1, WRN, XRN1, XRN2, YBEY, ZC3H12A, ZC3H12B, ZC3H12C, ZC3H12D, ZRANB3

Category: Nuclease